BioModels MODEL1112100000: Jönsson2005_WUSCHELexpression_ShootApicalMeristem (part 20 of 29)

Publication: PMID 15961462

This is a Systems Biology Markup Language (SBML) file, generated by MathSBML 2.5.13 (4 May 2006) 13-May-2006 20:05:11.205513. SBML is a form of XML, and most XML files will not display properly in an internet browser. To view the contents of an XML file use the "Page Source" or equivalent button on you browser.

2638. Diffusion of Y from Cell 212 to Cell 223: Diffusible Wuschel Inhibitor in Cell 212 [Cell 212] => Diffusible Wuschel Inhibitor in Cell 223 [Cell 223]
   rate = Dy * (Y_212 + (-1) * Y_223)
2639. Diffusion of Y from Cell 212 to Cell 230: Diffusible Wuschel Inhibitor in Cell 212 [Cell 212] => Diffusible Wuschel Inhibitor in Cell 230 [Cell 230]
   rate = Dy * (Y_212 + (-1) * Y_230)
2640. Diffusion of Y from Cell 213 to Cell 222: Diffusible Wuschel Inhibitor in Cell 213 [Cell 213] => Diffusible Wuschel Inhibitor in Cell 222 [Cell 222]
   rate = Dy * (Y_213 + (-1) * Y_222)
2641. Diffusion of Y from Cell 213 to Cell 224: Diffusible Wuschel Inhibitor in Cell 213 [Cell 213] => Diffusible Wuschel Inhibitor in Cell 224 [Cell 224]
   rate = Dy * (Y_213 + (-1) * Y_224)
2642. Diffusion of Y from Cell 214 to Cell 217: Diffusible Wuschel Inhibitor in Cell 214 [Cell 214] => Diffusible Wuschel Inhibitor in Cell 217 [Cell 217]
   rate = Dy * (Y_214 + (-1) * Y_217)
2643. Diffusion of Y from Cell 215 to Cell 218: Diffusible Wuschel Inhibitor in Cell 215 [Cell 215] => Diffusible Wuschel Inhibitor in Cell 218 [Cell 218]
   rate = Dy * (Y_215 + (-1) * Y_218)
2644. Diffusion of Y from Cell 215 to Cell 228: Diffusible Wuschel Inhibitor in Cell 215 [Cell 215] => Diffusible Wuschel Inhibitor in Cell 228 [Cell 228]
   rate = Dy * (Y_215 + (-1) * Y_228)
2645. Diffusion of Y from Cell 215 to Cell 230: Diffusible Wuschel Inhibitor in Cell 215 [Cell 215] => Diffusible Wuschel Inhibitor in Cell 230 [Cell 230]
   rate = Dy * (Y_215 + (-1) * Y_230)
2646. Diffusion of Y from Cell 215 to Cell 232: Diffusible Wuschel Inhibitor in Cell 215 [Cell 215] => Diffusible Wuschel Inhibitor in Cell 232 [Cell 232]
   rate = Dy * (Y_215 + (-1) * Y_232)
2647. Diffusion of Y from Cell 215 to Cell 233: Diffusible Wuschel Inhibitor in Cell 215 [Cell 215] => Diffusible Wuschel Inhibitor in Cell 233 [Cell 233]
   rate = Dy * (Y_215 + (-1) * Y_233)
2648. Diffusion of Y from Cell 215 to Cell 235: Diffusible Wuschel Inhibitor in Cell 215 [Cell 215] => Diffusible Wuschel Inhibitor in Cell 235 [Cell 235]
   rate = Dy * (Y_215 + (-1) * Y_235)
2649. Diffusion of Y from Cell 216 to Cell 221: Diffusible Wuschel Inhibitor in Cell 216 [Cell 216] => Diffusible Wuschel Inhibitor in Cell 221 [Cell 221]
   rate = Dy * (Y_216 + (-1) * Y_221)
2650. Diffusion of Y from Cell 216 to Cell 225: Diffusible Wuschel Inhibitor in Cell 216 [Cell 216] => Diffusible Wuschel Inhibitor in Cell 225 [Cell 225]
   rate = Dy * (Y_216 + (-1) * Y_225)
2651. Diffusion of Y from Cell 216 to Cell 234: Diffusible Wuschel Inhibitor in Cell 216 [Cell 216] => Diffusible Wuschel Inhibitor in Cell 234 [Cell 234]
   rate = Dy * (Y_216 + (-1) * Y_234)
2652. Diffusion of Y from Cell 217 to Cell 221: Diffusible Wuschel Inhibitor in Cell 217 [Cell 217] => Diffusible Wuschel Inhibitor in Cell 221 [Cell 221]
   rate = Dy * (Y_217 + (-1) * Y_221)
2653. Diffusion of Y from Cell 218 to Cell 220: Diffusible Wuschel Inhibitor in Cell 218 [Cell 218] => Diffusible Wuschel Inhibitor in Cell 220 [Cell 220]
   rate = Dy * (Y_218 + (-1) * Y_220)
2654. Diffusion of Y from Cell 218 to Cell 228: Diffusible Wuschel Inhibitor in Cell 218 [Cell 218] => Diffusible Wuschel Inhibitor in Cell 228 [Cell 228]
   rate = Dy * (Y_218 + (-1) * Y_228)
2655. Diffusion of Y from Cell 218 to Cell 229: Diffusible Wuschel Inhibitor in Cell 218 [Cell 218] => Diffusible Wuschel Inhibitor in Cell 229 [Cell 229]
   rate = Dy * (Y_218 + (-1) * Y_229)
2656. Diffusion of Y from Cell 219 to Cell 226: Diffusible Wuschel Inhibitor in Cell 219 [Cell 219] => Diffusible Wuschel Inhibitor in Cell 226 [Cell 226]
   rate = Dy * (Y_219 + (-1) * Y_226)
2657. Diffusion of Y from Cell 219 to Cell 237: Diffusible Wuschel Inhibitor in Cell 219 [Cell 219] => Diffusible Wuschel Inhibitor in Cell 237 [Cell 237]
   rate = Dy * (Y_219 + (-1) * Y_237)
2658. Diffusion of Y from Cell 220 to Cell 227: Diffusible Wuschel Inhibitor in Cell 220 [Cell 220] => Diffusible Wuschel Inhibitor in Cell 227 [Cell 227]
   rate = Dy * (Y_220 + (-1) * Y_227)
2659. Diffusion of Y from Cell 220 to Cell 229: Diffusible Wuschel Inhibitor in Cell 220 [Cell 220] => Diffusible Wuschel Inhibitor in Cell 229 [Cell 229]
   rate = Dy * (Y_220 + (-1) * Y_229)
2660. Diffusion of Y from Cell 222 to Cell 223: Diffusible Wuschel Inhibitor in Cell 222 [Cell 222] => Diffusible Wuschel Inhibitor in Cell 223 [Cell 223]
   rate = Dy * (Y_222 + (-1) * Y_223)
2661. Diffusion of Y from Cell 222 to Cell 224: Diffusible Wuschel Inhibitor in Cell 222 [Cell 222] => Diffusible Wuschel Inhibitor in Cell 224 [Cell 224]
   rate = Dy * (Y_222 + (-1) * Y_224)
2662. Diffusion of Y from Cell 222 to Cell 231: Diffusible Wuschel Inhibitor in Cell 222 [Cell 222] => Diffusible Wuschel Inhibitor in Cell 231 [Cell 231]
   rate = Dy * (Y_222 + (-1) * Y_231)
2663. Diffusion of Y from Cell 223 to Cell 230: Diffusible Wuschel Inhibitor in Cell 223 [Cell 223] => Diffusible Wuschel Inhibitor in Cell 230 [Cell 230]
   rate = Dy * (Y_223 + (-1) * Y_230)
2664. Diffusion of Y from Cell 223 to Cell 231: Diffusible Wuschel Inhibitor in Cell 223 [Cell 223] => Diffusible Wuschel Inhibitor in Cell 231 [Cell 231]
   rate = Dy * (Y_223 + (-1) * Y_231)
2665. Diffusion of Y from Cell 223 to Cell 236: Diffusible Wuschel Inhibitor in Cell 223 [Cell 223] => Diffusible Wuschel Inhibitor in Cell 236 [Cell 236]
   rate = Dy * (Y_223 + (-1) * Y_236)
2666. Diffusion of Y from Cell 223 to Cell 238: Diffusible Wuschel Inhibitor in Cell 223 [Cell 223] => Diffusible Wuschel Inhibitor in Cell 238 [Cell 238]
   rate = Dy * (Y_223 + (-1) * Y_238)
2667. Diffusion of Y from Cell 224 to Cell 225: Diffusible Wuschel Inhibitor in Cell 224 [Cell 224] => Diffusible Wuschel Inhibitor in Cell 225 [Cell 225]
   rate = Dy * (Y_224 + (-1) * Y_225)
2668. Diffusion of Y from Cell 224 to Cell 231: Diffusible Wuschel Inhibitor in Cell 224 [Cell 224] => Diffusible Wuschel Inhibitor in Cell 231 [Cell 231]
   rate = Dy * (Y_224 + (-1) * Y_231)
2669. Diffusion of Y from Cell 225 to Cell 231: Diffusible Wuschel Inhibitor in Cell 225 [Cell 225] => Diffusible Wuschel Inhibitor in Cell 231 [Cell 231]
   rate = Dy * (Y_225 + (-1) * Y_231)
2670. Diffusion of Y from Cell 225 to Cell 234: Diffusible Wuschel Inhibitor in Cell 225 [Cell 225] => Diffusible Wuschel Inhibitor in Cell 234 [Cell 234]
   rate = Dy * (Y_225 + (-1) * Y_234)
2671. Diffusion of Y from Cell 226 to Cell 227: Diffusible Wuschel Inhibitor in Cell 226 [Cell 226] => Diffusible Wuschel Inhibitor in Cell 227 [Cell 227]
   rate = Dy * (Y_226 + (-1) * Y_227)
2672. Diffusion of Y from Cell 226 to Cell 237: Diffusible Wuschel Inhibitor in Cell 226 [Cell 226] => Diffusible Wuschel Inhibitor in Cell 237 [Cell 237]
   rate = Dy * (Y_226 + (-1) * Y_237)
2673. Diffusion of Y from Cell 226 to Cell 239: Diffusible Wuschel Inhibitor in Cell 226 [Cell 226] => Diffusible Wuschel Inhibitor in Cell 239 [Cell 239]
   rate = Dy * (Y_226 + (-1) * Y_239)
2674. Diffusion of Y from Cell 227 to Cell 229: Diffusible Wuschel Inhibitor in Cell 227 [Cell 227] => Diffusible Wuschel Inhibitor in Cell 229 [Cell 229]
   rate = Dy * (Y_227 + (-1) * Y_229)
2675. Diffusion of Y from Cell 227 to Cell 239: Diffusible Wuschel Inhibitor in Cell 227 [Cell 227] => Diffusible Wuschel Inhibitor in Cell 239 [Cell 239]
   rate = Dy * (Y_227 + (-1) * Y_239)
2676. Diffusion of Y from Cell 228 to Cell 229: Diffusible Wuschel Inhibitor in Cell 228 [Cell 228] => Diffusible Wuschel Inhibitor in Cell 229 [Cell 229]
   rate = Dy * (Y_228 + (-1) * Y_229)
2677. Diffusion of Y from Cell 228 to Cell 235: Diffusible Wuschel Inhibitor in Cell 228 [Cell 228] => Diffusible Wuschel Inhibitor in Cell 235 [Cell 235]
   rate = Dy * (Y_228 + (-1) * Y_235)
2678. Diffusion of Y from Cell 228 to Cell 240: Diffusible Wuschel Inhibitor in Cell 228 [Cell 228] => Diffusible Wuschel Inhibitor in Cell 240 [Cell 240]
   rate = Dy * (Y_228 + (-1) * Y_240)
2679. Diffusion of Y from Cell 229 to Cell 239: Diffusible Wuschel Inhibitor in Cell 229 [Cell 229] => Diffusible Wuschel Inhibitor in Cell 239 [Cell 239]
   rate = Dy * (Y_229 + (-1) * Y_239)
2680. Diffusion of Y from Cell 229 to Cell 240: Diffusible Wuschel Inhibitor in Cell 229 [Cell 229] => Diffusible Wuschel Inhibitor in Cell 240 [Cell 240]
   rate = Dy * (Y_229 + (-1) * Y_240)
2681. Diffusion of Y from Cell 229 to Cell 242: Diffusible Wuschel Inhibitor in Cell 229 [Cell 229] => Diffusible Wuschel Inhibitor in Cell 242 [Cell 242]
   rate = Dy * (Y_229 + (-1) * Y_242)
2682. Diffusion of Y from Cell 230 to Cell 232: Diffusible Wuschel Inhibitor in Cell 230 [Cell 230] => Diffusible Wuschel Inhibitor in Cell 232 [Cell 232]
   rate = Dy * (Y_230 + (-1) * Y_232)
2683. Diffusion of Y from Cell 230 to Cell 236: Diffusible Wuschel Inhibitor in Cell 230 [Cell 230] => Diffusible Wuschel Inhibitor in Cell 236 [Cell 236]
   rate = Dy * (Y_230 + (-1) * Y_236)
2684. Diffusion of Y from Cell 230 to Cell 245: Diffusible Wuschel Inhibitor in Cell 230 [Cell 230] => Diffusible Wuschel Inhibitor in Cell 245 [Cell 245]
   rate = Dy * (Y_230 + (-1) * Y_245)
2685. Diffusion of Y from Cell 231 to Cell 234: Diffusible Wuschel Inhibitor in Cell 231 [Cell 231] => Diffusible Wuschel Inhibitor in Cell 234 [Cell 234]
   rate = Dy * (Y_231 + (-1) * Y_234)
2686. Diffusion of Y from Cell 231 to Cell 238: Diffusible Wuschel Inhibitor in Cell 231 [Cell 231] => Diffusible Wuschel Inhibitor in Cell 238 [Cell 238]
   rate = Dy * (Y_231 + (-1) * Y_238)
2687. Diffusion of Y from Cell 231 to Cell 244: Diffusible Wuschel Inhibitor in Cell 231 [Cell 231] => Diffusible Wuschel Inhibitor in Cell 244 [Cell 244]
   rate = Dy * (Y_231 + (-1) * Y_244)
2688. Diffusion of Y from Cell 232 to Cell 233: Diffusible Wuschel Inhibitor in Cell 232 [Cell 232] => Diffusible Wuschel Inhibitor in Cell 233 [Cell 233]
   rate = Dy * (Y_232 + (-1) * Y_233)
2689. Diffusion of Y from Cell 232 to Cell 245: Diffusible Wuschel Inhibitor in Cell 232 [Cell 232] => Diffusible Wuschel Inhibitor in Cell 245 [Cell 245]
   rate = Dy * (Y_232 + (-1) * Y_245)
2690. Diffusion of Y from Cell 233 to Cell 235: Diffusible Wuschel Inhibitor in Cell 233 [Cell 233] => Diffusible Wuschel Inhibitor in Cell 235 [Cell 235]
   rate = Dy * (Y_233 + (-1) * Y_235)
2691. Diffusion of Y from Cell 233 to Cell 241: Diffusible Wuschel Inhibitor in Cell 233 [Cell 233] => Diffusible Wuschel Inhibitor in Cell 241 [Cell 241]
   rate = Dy * (Y_233 + (-1) * Y_241)
2692. Diffusion of Y from Cell 233 to Cell 245: Diffusible Wuschel Inhibitor in Cell 233 [Cell 233] => Diffusible Wuschel Inhibitor in Cell 245 [Cell 245]
   rate = Dy * (Y_233 + (-1) * Y_245)
2693. Diffusion of Y from Cell 234 to Cell 244: Diffusible Wuschel Inhibitor in Cell 234 [Cell 234] => Diffusible Wuschel Inhibitor in Cell 244 [Cell 244]
   rate = Dy * (Y_234 + (-1) * Y_244)
2694. Diffusion of Y from Cell 235 to Cell 240: Diffusible Wuschel Inhibitor in Cell 235 [Cell 235] => Diffusible Wuschel Inhibitor in Cell 240 [Cell 240]
   rate = Dy * (Y_235 + (-1) * Y_240)
2695. Diffusion of Y from Cell 235 to Cell 241: Diffusible Wuschel Inhibitor in Cell 235 [Cell 235] => Diffusible Wuschel Inhibitor in Cell 241 [Cell 241]
   rate = Dy * (Y_235 + (-1) * Y_241)
2696. Diffusion of Y from Cell 235 to Cell 243: Diffusible Wuschel Inhibitor in Cell 235 [Cell 235] => Diffusible Wuschel Inhibitor in Cell 243 [Cell 243]
   rate = Dy * (Y_235 + (-1) * Y_243)
2697. Diffusion of Y from Cell 236 to Cell 238: Diffusible Wuschel Inhibitor in Cell 236 [Cell 236] => Diffusible Wuschel Inhibitor in Cell 238 [Cell 238]
   rate = Dy * (Y_236 + (-1) * Y_238)
2698. Diffusion of Y from Cell 236 to Cell 245: Diffusible Wuschel Inhibitor in Cell 236 [Cell 236] => Diffusible Wuschel Inhibitor in Cell 245 [Cell 245]
   rate = Dy * (Y_236 + (-1) * Y_245)
2699. Diffusion of Y from Cell 236 to Cell 248: Diffusible Wuschel Inhibitor in Cell 236 [Cell 236] => Diffusible Wuschel Inhibitor in Cell 248 [Cell 248]
   rate = Dy * (Y_236 + (-1) * Y_248)
2700. Diffusion of Y from Cell 237 to Cell 239: Diffusible Wuschel Inhibitor in Cell 237 [Cell 237] => Diffusible Wuschel Inhibitor in Cell 239 [Cell 239]
   rate = Dy * (Y_237 + (-1) * Y_239)
2701. Diffusion of Y from Cell 237 to Cell 249: Diffusible Wuschel Inhibitor in Cell 237 [Cell 237] => Diffusible Wuschel Inhibitor in Cell 249 [Cell 249]
   rate = Dy * (Y_237 + (-1) * Y_249)
2702. Diffusion of Y from Cell 238 to Cell 244: Diffusible Wuschel Inhibitor in Cell 238 [Cell 238] => Diffusible Wuschel Inhibitor in Cell 244 [Cell 244]
   rate = Dy * (Y_238 + (-1) * Y_244)
2703. Diffusion of Y from Cell 238 to Cell 246: Diffusible Wuschel Inhibitor in Cell 238 [Cell 238] => Diffusible Wuschel Inhibitor in Cell 246 [Cell 246]
   rate = Dy * (Y_238 + (-1) * Y_246)
2704. Diffusion of Y from Cell 238 to Cell 248: Diffusible Wuschel Inhibitor in Cell 238 [Cell 238] => Diffusible Wuschel Inhibitor in Cell 248 [Cell 248]
   rate = Dy * (Y_238 + (-1) * Y_248)
2705. Diffusion of Y from Cell 239 to Cell 242: Diffusible Wuschel Inhibitor in Cell 239 [Cell 239] => Diffusible Wuschel Inhibitor in Cell 242 [Cell 242]
   rate = Dy * (Y_239 + (-1) * Y_242)
2706. Diffusion of Y from Cell 239 to Cell 249: Diffusible Wuschel Inhibitor in Cell 239 [Cell 239] => Diffusible Wuschel Inhibitor in Cell 249 [Cell 249]
   rate = Dy * (Y_239 + (-1) * Y_249)
2707. Diffusion of Y from Cell 239 to Cell 250: Diffusible Wuschel Inhibitor in Cell 239 [Cell 239] => Diffusible Wuschel Inhibitor in Cell 250 [Cell 250]
   rate = Dy * (Y_239 + (-1) * Y_250)
2708. Diffusion of Y from Cell 240 to Cell 242: Diffusible Wuschel Inhibitor in Cell 240 [Cell 240] => Diffusible Wuschel Inhibitor in Cell 242 [Cell 242]
   rate = Dy * (Y_240 + (-1) * Y_242)
2709. Diffusion of Y from Cell 240 to Cell 243: Diffusible Wuschel Inhibitor in Cell 240 [Cell 240] => Diffusible Wuschel Inhibitor in Cell 243 [Cell 243]
   rate = Dy * (Y_240 + (-1) * Y_243)
2710. Diffusion of Y from Cell 240 to Cell 247: Diffusible Wuschel Inhibitor in Cell 240 [Cell 240] => Diffusible Wuschel Inhibitor in Cell 247 [Cell 247]
   rate = Dy * (Y_240 + (-1) * Y_247)
2711. Diffusion of Y from Cell 241 to Cell 243: Diffusible Wuschel Inhibitor in Cell 241 [Cell 241] => Diffusible Wuschel Inhibitor in Cell 243 [Cell 243]
   rate = Dy * (Y_241 + (-1) * Y_243)
2712. Diffusion of Y from Cell 241 to Cell 245: Diffusible Wuschel Inhibitor in Cell 241 [Cell 241] => Diffusible Wuschel Inhibitor in Cell 245 [Cell 245]
   rate = Dy * (Y_241 + (-1) * Y_245)
2713. Diffusion of Y from Cell 241 to Cell 247: Diffusible Wuschel Inhibitor in Cell 241 [Cell 241] => Diffusible Wuschel Inhibitor in Cell 247 [Cell 247]
   rate = Dy * (Y_241 + (-1) * Y_247)
2714. Diffusion of Y from Cell 241 to Cell 251: Diffusible Wuschel Inhibitor in Cell 241 [Cell 241] => Diffusible Wuschel Inhibitor in Cell 251 [Cell 251]
   rate = Dy * (Y_241 + (-1) * Y_251)
2715. Diffusion of Y from Cell 241 to Cell 253: Diffusible Wuschel Inhibitor in Cell 241 [Cell 241] => Diffusible Wuschel Inhibitor in Cell 253 [Cell 253]
   rate = Dy * (Y_241 + (-1) * Y_253)
2716. Diffusion of Y from Cell 242 to Cell 247: Diffusible Wuschel Inhibitor in Cell 242 [Cell 242] => Diffusible Wuschel Inhibitor in Cell 247 [Cell 247]
   rate = Dy * (Y_242 + (-1) * Y_247)
2717. Diffusion of Y from Cell 242 to Cell 250: Diffusible Wuschel Inhibitor in Cell 242 [Cell 242] => Diffusible Wuschel Inhibitor in Cell 250 [Cell 250]
   rate = Dy * (Y_242 + (-1) * Y_250)
2718. Diffusion of Y from Cell 242 to Cell 252: Diffusible Wuschel Inhibitor in Cell 242 [Cell 242] => Diffusible Wuschel Inhibitor in Cell 252 [Cell 252]
   rate = Dy * (Y_242 + (-1) * Y_252)
2719. Diffusion of Y from Cell 243 to Cell 247: Diffusible Wuschel Inhibitor in Cell 243 [Cell 243] => Diffusible Wuschel Inhibitor in Cell 247 [Cell 247]
   rate = Dy * (Y_243 + (-1) * Y_247)
2720. Diffusion of Y from Cell 244 to Cell 246: Diffusible Wuschel Inhibitor in Cell 244 [Cell 244] => Diffusible Wuschel Inhibitor in Cell 246 [Cell 246]
   rate = Dy * (Y_244 + (-1) * Y_246)
2721. Diffusion of Y from Cell 245 to Cell 248: Diffusible Wuschel Inhibitor in Cell 245 [Cell 245] => Diffusible Wuschel Inhibitor in Cell 248 [Cell 248]
   rate = Dy * (Y_245 + (-1) * Y_248)
2722. Diffusion of Y from Cell 245 to Cell 251: Diffusible Wuschel Inhibitor in Cell 245 [Cell 245] => Diffusible Wuschel Inhibitor in Cell 251 [Cell 251]
   rate = Dy * (Y_245 + (-1) * Y_251)
2723. Diffusion of Y from Cell 246 to Cell 248: Diffusible Wuschel Inhibitor in Cell 246 [Cell 246] => Diffusible Wuschel Inhibitor in Cell 248 [Cell 248]
   rate = Dy * (Y_246 + (-1) * Y_248)
2724. Diffusion of Y from Cell 247 to Cell 252: Diffusible Wuschel Inhibitor in Cell 247 [Cell 247] => Diffusible Wuschel Inhibitor in Cell 252 [Cell 252]
   rate = Dy * (Y_247 + (-1) * Y_252)
2725. Diffusion of Y from Cell 247 to Cell 253: Diffusible Wuschel Inhibitor in Cell 247 [Cell 247] => Diffusible Wuschel Inhibitor in Cell 253 [Cell 253]
   rate = Dy * (Y_247 + (-1) * Y_253)
2726. Diffusion of Y from Cell 249 to Cell 250: Diffusible Wuschel Inhibitor in Cell 249 [Cell 249] => Diffusible Wuschel Inhibitor in Cell 250 [Cell 250]
   rate = Dy * (Y_249 + (-1) * Y_250)
2727. Diffusion of Y from Cell 250 to Cell 252: Diffusible Wuschel Inhibitor in Cell 250 [Cell 250] => Diffusible Wuschel Inhibitor in Cell 252 [Cell 252]
   rate = Dy * (Y_250 + (-1) * Y_252)
2728. Diffusion of Y from Cell 251 to Cell 253: Diffusible Wuschel Inhibitor in Cell 251 [Cell 251] => Diffusible Wuschel Inhibitor in Cell 253 [Cell 253]
   rate = Dy * (Y_251 + (-1) * Y_253)
2729. Diffusion of Y from Cell 252 to Cell 253: Diffusible Wuschel Inhibitor in Cell 252 [Cell 252] => Diffusible Wuschel Inhibitor in Cell 253 [Cell 253]
   rate = Dy * (Y_252 + (-1) * Y_253)
2730. Diffusion of A from Cell 1 to Cell 2: Brusselator Variable A in Cell 1 [Cell 1] => Brusselator Variable A in Cell 2 [Cell 2]
   rate = (A_1 + (-1) * A_2) * Da
2731. Diffusion of A from Cell 1 to Cell 3: Brusselator Variable A in Cell 1 [Cell 1] => Brusselator Variable A in Cell 3 [Cell 3]
   rate = (A_1 + (-1) * A_3) * Da
2732. Diffusion of A from Cell 1 to Cell 8: Brusselator Variable A in Cell 1 [Cell 1] => Brusselator Variable A in Cell 8 [Cell 8]
   rate = (A_1 + (-1) * A_8) * Da
2733. Diffusion of A from Cell 2 to Cell 4: Brusselator Variable A in Cell 2 [Cell 2] => Brusselator Variable A in Cell 4 [Cell 4]
   rate = (A_2 + (-1) * A_4) * Da
2734. Diffusion of A from Cell 2 to Cell 5: Brusselator Variable A in Cell 2 [Cell 2] => Brusselator Variable A in Cell 5 [Cell 5]
   rate = (A_2 + (-1) * A_5) * Da
2735. Diffusion of A from Cell 2 to Cell 8: Brusselator Variable A in Cell 2 [Cell 2] => Brusselator Variable A in Cell 8 [Cell 8]
   rate = (A_2 + (-1) * A_8) * Da
2736. Diffusion of A from Cell 3 to Cell 6: Brusselator Variable A in Cell 3 [Cell 3] => Brusselator Variable A in Cell 6 [Cell 6]
   rate = (A_3 + (-1) * A_6) * Da
2737. Diffusion of A from Cell 3 to Cell 7: Brusselator Variable A in Cell 3 [Cell 3] => Brusselator Variable A in Cell 7 [Cell 7]
   rate = (A_3 + (-1) * A_7) * Da
2738. Diffusion of A from Cell 3 to Cell 8: Brusselator Variable A in Cell 3 [Cell 3] => Brusselator Variable A in Cell 8 [Cell 8]
   rate = (A_3 + (-1) * A_8) * Da
2739. Diffusion of A from Cell 4 to Cell 5: Brusselator Variable A in Cell 4 [Cell 4] => Brusselator Variable A in Cell 5 [Cell 5]
   rate = (A_4 + (-1) * A_5) * Da
2740. Diffusion of A from Cell 4 to Cell 9: Brusselator Variable A in Cell 4 [Cell 4] => Brusselator Variable A in Cell 9 [Cell 9]
   rate = (A_4 + (-1) * A_9) * Da
2741. Diffusion of A from Cell 4 to Cell 10: Brusselator Variable A in Cell 4 [Cell 4] => Brusselator Variable A in Cell 10 [Cell 10]
   rate = (A_4 + (-1) * A_10) * Da
2742. Diffusion of A from Cell 5 to Cell 8: Brusselator Variable A in Cell 5 [Cell 5] => Brusselator Variable A in Cell 8 [Cell 8]
   rate = (A_5 + (-1) * A_8) * Da
2743. Diffusion of A from Cell 5 to Cell 9: Brusselator Variable A in Cell 5 [Cell 5] => Brusselator Variable A in Cell 9 [Cell 9]
   rate = (A_5 + (-1) * A_9) * Da
2744. Diffusion of A from Cell 5 to Cell 14: Brusselator Variable A in Cell 5 [Cell 5] => Brusselator Variable A in Cell 14 [Cell 14]
   rate = (A_5 + (-1) * A_14) * Da
2745. Diffusion of A from Cell 6 to Cell 7: Brusselator Variable A in Cell 6 [Cell 6] => Brusselator Variable A in Cell 7 [Cell 7]
   rate = (A_6 + (-1) * A_7) * Da
2746. Diffusion of A from Cell 6 to Cell 11: Brusselator Variable A in Cell 6 [Cell 6] => Brusselator Variable A in Cell 11 [Cell 11]
   rate = (A_6 + (-1) * A_11) * Da
2747. Diffusion of A from Cell 6 to Cell 12: Brusselator Variable A in Cell 6 [Cell 6] => Brusselator Variable A in Cell 12 [Cell 12]
   rate = (A_6 + (-1) * A_12) * Da
2748. Diffusion of A from Cell 6 to Cell 22: Brusselator Variable A in Cell 6 [Cell 6] => Brusselator Variable A in Cell 22 [Cell 22]
   rate = (A_6 + (-1) * A_22) * Da
2749. Diffusion of A from Cell 7 to Cell 8: Brusselator Variable A in Cell 7 [Cell 7] => Brusselator Variable A in Cell 8 [Cell 8]
   rate = (A_7 + (-1) * A_8) * Da
2750. Diffusion of A from Cell 7 to Cell 11: Brusselator Variable A in Cell 7 [Cell 7] => Brusselator Variable A in Cell 11 [Cell 11]
   rate = (A_7 + (-1) * A_11) * Da
2751. Diffusion of A from Cell 7 to Cell 13: Brusselator Variable A in Cell 7 [Cell 7] => Brusselator Variable A in Cell 13 [Cell 13]
   rate = (A_7 + (-1) * A_13) * Da
2752. Diffusion of A from Cell 8 to Cell 13: Brusselator Variable A in Cell 8 [Cell 8] => Brusselator Variable A in Cell 13 [Cell 13]
   rate = (A_8 + (-1) * A_13) * Da
2753. Diffusion of A from Cell 8 to Cell 14: Brusselator Variable A in Cell 8 [Cell 8] => Brusselator Variable A in Cell 14 [Cell 14]
   rate = (A_8 + (-1) * A_14) * Da
2754. Diffusion of A from Cell 8 to Cell 17: Brusselator Variable A in Cell 8 [Cell 8] => Brusselator Variable A in Cell 17 [Cell 17]
   rate = (A_8 + (-1) * A_17) * Da
2755. Diffusion of A from Cell 9 to Cell 10: Brusselator Variable A in Cell 9 [Cell 9] => Brusselator Variable A in Cell 10 [Cell 10]
   rate = (A_9 + (-1) * A_10) * Da
2756. Diffusion of A from Cell 9 to Cell 14: Brusselator Variable A in Cell 9 [Cell 9] => Brusselator Variable A in Cell 14 [Cell 14]
   rate = (A_9 + (-1) * A_14) * Da
2757. Diffusion of A from Cell 9 to Cell 18: Brusselator Variable A in Cell 9 [Cell 9] => Brusselator Variable A in Cell 18 [Cell 18]
   rate = (A_9 + (-1) * A_18) * Da
2758. Diffusion of A from Cell 9 to Cell 27: Brusselator Variable A in Cell 9 [Cell 9] => Brusselator Variable A in Cell 27 [Cell 27]
   rate = (A_9 + (-1) * A_27) * Da
2759. Diffusion of A from Cell 10 to Cell 18: Brusselator Variable A in Cell 10 [Cell 10] => Brusselator Variable A in Cell 18 [Cell 18]
   rate = (A_10 + (-1) * A_18) * Da
2760. Diffusion of A from Cell 10 to Cell 19: Brusselator Variable A in Cell 10 [Cell 10] => Brusselator Variable A in Cell 19 [Cell 19]
   rate = (A_10 + (-1) * A_19) * Da
2761. Diffusion of A from Cell 10 to Cell 28: Brusselator Variable A in Cell 10 [Cell 10] => Brusselator Variable A in Cell 28 [Cell 28]
   rate = (A_10 + (-1) * A_28) * Da
2762. Diffusion of A from Cell 11 to Cell 13: Brusselator Variable A in Cell 11 [Cell 11] => Brusselator Variable A in Cell 13 [Cell 13]
   rate = (A_11 + (-1) * A_13) * Da
2763. Diffusion of A from Cell 11 to Cell 22: Brusselator Variable A in Cell 11 [Cell 11] => Brusselator Variable A in Cell 22 [Cell 22]
   rate = (A_11 + (-1) * A_22) * Da
2764. Diffusion of A from Cell 11 to Cell 24: Brusselator Variable A in Cell 11 [Cell 11] => Brusselator Variable A in Cell 24 [Cell 24]
   rate = (A_11 + (-1) * A_24) * Da
2765. Diffusion of A from Cell 11 to Cell 25: Brusselator Variable A in Cell 11 [Cell 11] => Brusselator Variable A in Cell 25 [Cell 25]
   rate = (A_11 + (-1) * A_25) * Da
2766. Diffusion of A from Cell 11 to Cell 26: Brusselator Variable A in Cell 11 [Cell 11] => Brusselator Variable A in Cell 26 [Cell 26]
   rate = (A_11 + (-1) * A_26) * Da
2767. Diffusion of A from Cell 12 to Cell 16: Brusselator Variable A in Cell 12 [Cell 12] => Brusselator Variable A in Cell 16 [Cell 16]
   rate = (A_12 + (-1) * A_16) * Da
2768. Diffusion of A from Cell 12 to Cell 22: Brusselator Variable A in Cell 12 [Cell 12] => Brusselator Variable A in Cell 22 [Cell 22]
   rate = (A_12 + (-1) * A_22) * Da
2769. Diffusion of A from Cell 12 to Cell 30: Brusselator Variable A in Cell 12 [Cell 12] => Brusselator Variable A in Cell 30 [Cell 30]
   rate = (A_12 + (-1) * A_30) * Da
2770. Diffusion of A from Cell 13 to Cell 17: Brusselator Variable A in Cell 13 [Cell 13] => Brusselator Variable A in Cell 17 [Cell 17]
   rate = (A_13 + (-1) * A_17) * Da
2771. Diffusion of A from Cell 13 to Cell 26: Brusselator Variable A in Cell 13 [Cell 13] => Brusselator Variable A in Cell 26 [Cell 26]
   rate = (A_13 + (-1) * A_26) * Da
2772. Diffusion of A from Cell 13 to Cell 39: Brusselator Variable A in Cell 13 [Cell 13] => Brusselator Variable A in Cell 39 [Cell 39]
   rate = (A_13 + (-1) * A_39) * Da
2773. Diffusion of A from Cell 14 to Cell 17: Brusselator Variable A in Cell 14 [Cell 14] => Brusselator Variable A in Cell 17 [Cell 17]
   rate = (A_14 + (-1) * A_17) * Da
2774. Diffusion of A from Cell 14 to Cell 23: Brusselator Variable A in Cell 14 [Cell 14] => Brusselator Variable A in Cell 23 [Cell 23]
   rate = (A_14 + (-1) * A_23) * Da
2775. Diffusion of A from Cell 14 to Cell 27: Brusselator Variable A in Cell 14 [Cell 14] => Brusselator Variable A in Cell 27 [Cell 27]
   rate = (A_14 + (-1) * A_27) * Da
2776. Diffusion of A from Cell 14 to Cell 33: Brusselator Variable A in Cell 14 [Cell 14] => Brusselator Variable A in Cell 33 [Cell 33]
   rate = (A_14 + (-1) * A_33) * Da
2777. Diffusion of A from Cell 15 to Cell 20: Brusselator Variable A in Cell 15 [Cell 15] => Brusselator Variable A in Cell 20 [Cell 20]
   rate = (A_15 + (-1) * A_20) * Da
2778. Diffusion of A from Cell 15 to Cell 21: Brusselator Variable A in Cell 15 [Cell 15] => Brusselator Variable A in Cell 21 [Cell 21]
   rate = (A_15 + (-1) * A_21) * Da
2779. Diffusion of A from Cell 15 to Cell 29: Brusselator Variable A in Cell 15 [Cell 15] => Brusselator Variable A in Cell 29 [Cell 29]
   rate = (A_15 + (-1) * A_29) * Da
2780. Diffusion of A from Cell 15 to Cell 34: Brusselator Variable A in Cell 15 [Cell 15] => Brusselator Variable A in Cell 34 [Cell 34]
   rate = (A_15 + (-1) * A_34) * Da
2781. Diffusion of A from Cell 15 to Cell 35: Brusselator Variable A in Cell 15 [Cell 15] => Brusselator Variable A in Cell 35 [Cell 35]
   rate = (A_15 + (-1) * A_35) * Da
2782. Diffusion of A from Cell 16 to Cell 30: Brusselator Variable A in Cell 16 [Cell 16] => Brusselator Variable A in Cell 30 [Cell 30]
   rate = (A_16 + (-1) * A_30) * Da
2783. Diffusion of A from Cell 17 to Cell 23: Brusselator Variable A in Cell 17 [Cell 17] => Brusselator Variable A in Cell 23 [Cell 23]
   rate = (A_17 + (-1) * A_23) * Da
2784. Diffusion of A from Cell 17 to Cell 39: Brusselator Variable A in Cell 17 [Cell 17] => Brusselator Variable A in Cell 39 [Cell 39]
   rate = (A_17 + (-1) * A_39) * Da
2785. Diffusion of A from Cell 17 to Cell 53: Brusselator Variable A in Cell 17 [Cell 17] => Brusselator Variable A in Cell 53 [Cell 53]
   rate = (A_17 + (-1) * A_53) * Da
2786. Diffusion of A from Cell 17 to Cell 54: Brusselator Variable A in Cell 17 [Cell 17] => Brusselator Variable A in Cell 54 [Cell 54]
   rate = (A_17 + (-1) * A_54) * Da
2787. Diffusion of A from Cell 18 to Cell 27: Brusselator Variable A in Cell 18 [Cell 18] => Brusselator Variable A in Cell 27 [Cell 27]
   rate = (A_18 + (-1) * A_27) * Da
2788. Diffusion of A from Cell 18 to Cell 28: Brusselator Variable A in Cell 18 [Cell 18] => Brusselator Variable A in Cell 28 [Cell 28]
   rate = (A_18 + (-1) * A_28) * Da
2789. Diffusion of A from Cell 18 to Cell 31: Brusselator Variable A in Cell 18 [Cell 18] => Brusselator Variable A in Cell 31 [Cell 31]
   rate = (A_18 + (-1) * A_31) * Da
2790. Diffusion of A from Cell 19 to Cell 20: Brusselator Variable A in Cell 19 [Cell 19] => Brusselator Variable A in Cell 20 [Cell 20]
   rate = (A_19 + (-1) * A_20) * Da
2791. Diffusion of A from Cell 19 to Cell 28: Brusselator Variable A in Cell 19 [Cell 19] => Brusselator Variable A in Cell 28 [Cell 28]
   rate = (A_19 + (-1) * A_28) * Da
2792. Diffusion of A from Cell 19 to Cell 32: Brusselator Variable A in Cell 19 [Cell 19] => Brusselator Variable A in Cell 32 [Cell 32]
   rate = (A_19 + (-1) * A_32) * Da
2793. Diffusion of A from Cell 19 to Cell 38: Brusselator Variable A in Cell 19 [Cell 19] => Brusselator Variable A in Cell 38 [Cell 38]
   rate = (A_19 + (-1) * A_38) * Da
2794. Diffusion of A from Cell 19 to Cell 40: Brusselator Variable A in Cell 19 [Cell 19] => Brusselator Variable A in Cell 40 [Cell 40]
   rate = (A_19 + (-1) * A_40) * Da
2795. Diffusion of A from Cell 20 to Cell 34: Brusselator Variable A in Cell 20 [Cell 20] => Brusselator Variable A in Cell 34 [Cell 34]
   rate = (A_20 + (-1) * A_34) * Da
2796. Diffusion of A from Cell 20 to Cell 40: Brusselator Variable A in Cell 20 [Cell 20] => Brusselator Variable A in Cell 40 [Cell 40]
   rate = (A_20 + (-1) * A_40) * Da
2797. Diffusion of A from Cell 21 to Cell 29: Brusselator Variable A in Cell 21 [Cell 21] => Brusselator Variable A in Cell 29 [Cell 29]
   rate = (A_21 + (-1) * A_29) * Da
2798. Diffusion of A from Cell 21 to Cell 36: Brusselator Variable A in Cell 21 [Cell 21] => Brusselator Variable A in Cell 36 [Cell 36]
   rate = (A_21 + (-1) * A_36) * Da
2799. Diffusion of A from Cell 21 to Cell 47: Brusselator Variable A in Cell 21 [Cell 21] => Brusselator Variable A in Cell 47 [Cell 47]
   rate = (A_21 + (-1) * A_47) * Da